MNXR95331: Acyl-CoA: diacylglycerol acyltransferase (18:4(5Z,9Z,12Z,15Z))

Reaction: 1,2-Diacyl-sn-glycerol (1-hexadecanoyl,2-(9Z)-octadecenoyl, 16:0/18:1(9Z)) (MNXM145574) + Coniferonyl-coa (MNXM145706) = Triacylglycerol (16:0/18:1(9Z)/18:4(5Z,9Z,12Z,15Z)) (MNXM146635) + CoA (MNXM727276)
Not balanced or not checked.

The same reaction in each source database:
- BiGG ACOADAGAT1601819Z1845Z9Z12Z15Z (Acyl-CoA: diacylglycerol acyltransferase (18:4(5Z,9Z,12Z,15Z))): Coenzyme A + Triacylglycerol (16:0/18:1(9Z)/18:4(5Z,9Z,12Z,15Z)) = 1,2-Diacyl-sn-glycerol (1-hexadecanoyl,2-(9Z)-octadecenoyl, 16:0/18:1(9Z)) + Coniferonyl-coa
- ModelSEED rxn34810 (acyl-CoA: diacylglycerol acyltransferase (18:4(5Z,9Z,12Z,15Z)); R_ACOADAGAT1601819Z1845Z9Z12Z15Z): 1,2-Diacyl-sn-glycerol (1-hexadecanoyl,2-(9Z)-octadecenoyl, 16:0/18:1(9Z)) + coniferonyl-coa = CoA + Triacylglycerol (16:0/18:1(9Z)/18:4(5Z,9Z,12Z,15Z))
